Proteaphagy: selective autophagy of inactive proteasomes
Selective autophagy of intracellular organelles: recent research advances. Wen Li, et al. Theranostics. 2021;11(1):222-256. PMC7681076, Figure 4

Proteaphagy: selective autophagy of inactive proteasomes. (A) Selective pathway: upon proteasome inactivation by MG132, 26S proteasomes are ubiquitinated in an Hsp42-dependent manner and shepherded to expanding autophagosome membranes by the selective proteaphagy receptors Cue5 in yeast or RPN10 in Arabidopsis. RPN10 recognizes Atg8, an ubiquitin-like modifier that decorates the autophagosome membrane, via the C-terminal ubiquitin-interacting motifs (UIMs) of RPN10. Cue5 can simultaneously bind ubiquitin and Atg8. In mammals, the proteasome subunits RPN1, RPN10, and RPN13 are poly-ubiquitinated upon amino acid starvation, which facilitates their recognition by P62. By simultaneous interaction with LC3, P62 delivers inactive 26S proteasomes to the expanding phagophore for eventual turnover by autophagy, a process that requires the TOR kinase. (B) Nonselective pathway: nitrogen starvation induces proteaphagy in yeast in a way that does not depend on RUNP10. During this process, 26S proteasomes dissociate into core particle (CP) and regulatory particle (RP) sub-complexes. The CP and RP then coalesce into cytoplasmic foci in a Snx4/41/42-dependent manner. Autophagy of CP (but not RP) also depends on the deubiquitinating enzyme Ubp3/Bre5. In contrast, during carbon starvation, proteasomes are reversibly sorted to avoid autophagic degradation. This process requires Blm10 for the CP, Spg5 and the C-terminus of Rpn11 for the RP, and the Nat3/Mdm20 complex for both.

Candidate Homo sapiens genes, from OCR of the figure and alias matching: CP, RPN1, SNX4
